MNXR164013: phosphorylated butenolide synthase

Reaction: a soluble holo-[acyl-carrier protein] (MNXM1089870) + a 2-oxo-3-(phosphooxy)propyl 3-oxoalkanoate (MNXM743809) = a medium-chain 3-oxoacyl-[acp] (MNXM743935) + dihydroxyacetone phosphate (MNXM77)
Not balanced or not checked.
Compounds:
- a soluble holo-[acyl-carrier protein] (MNXM1089870; metacycM:holo-ACP), C14H25N3O8PS*2, charge -1, SMILES [*]N[C@@H](COP(=O)([O-])OCC(C)(C)[C@@H](O)C(=O)NCCC(=O)NCCS)C([*])=O
- a 2-oxo-3-(phosphooxy)propyl 3-oxoalkanoate (MNXM743809; metacycM:CPD-19941), C7H8O8P*, charge -2, SMILES [*]CC(=O)CC(=O)OCC(=O)COP(=O)([O-])[O-]
- a medium-chain 3-oxoacyl-[acp] (MNXM743935; metacycM:Medium-Chain-3-oxo-ACPs), C22H36N3O10PS*3, charge -1, SMILES [*]CCCCCC(=O)CC(=O)SCCNC(=O)CCNC(=O)[C@H](O)C(C)(C)COP(=O)([O-])OC[C@H](N[*])C([*])=O
- dihydroxyacetone phosphate (MNXM77; chebi:57642), C3H5O6P, charge -2, SMILES O=C(CO)COP(=O)([O-])[O-]
EC numbers: 2.3.1.277 (phosphorylated butenolide synthase)

The same reaction in each source database:
- MetaCyc RXN-18648: a medium-chain 3-oxoacyl-[acp] + glycerone phosphate => a 2-oxo-3-(phosphooxy)propyl 3-oxoalkanoate + a soluble holo-[acyl-carrier protein]
